# o-Methoxyphenol + [Reduced NADPH---hemoprotein reductase] + Oxygen <=> Catechol + [Oxidized NADPH---hemoprotein reductase] + Formaldehyde + H2O
KEGG reaction R12301

[Equation]
o-Methoxyphenol + [Reduced NADPH---hemoprotein reductase] + Oxygen <=> Catechol + [Oxidized NADPH---hemoprotein reductase] + Formaldehyde + H2O

[Compounds]
H2O (C00001, H2O)
Oxygen (C00007, O2)
Formaldehyde (C00067, CH2O)
Catechol (C00090, C6H6O2)
o-Methoxyphenol (C01502, C7H8O2)
[Reduced NADPH---hemoprotein reductase] (C03024)
[Oxidized NADPH---hemoprotein reductase] (C03161)

[Substrate-product pairs]
Catechol / o-Methoxyphenol (RC00392)

[Pathways]
Aminobenzoate degradation (map00627)
Microbial metabolism in diverse environments (map01120)

[Enzymes]
(EC 1.14.14.-)

[Orthologs]
aromatic O-demethylase, cytochrome P450 subunit (gcoA, K23526)
aromatic O-demethylase, reductase subunit (gcoB, K23527)

[Comment]
guaiacol O-demethylase
